SBML model, repository matthiaskoenig/sbmlutils: ball-and-stick.ode

XPP model
This model was converted from XPP ode format to SBML using sbmlutils-0.1.5a6.
" ball and stick model w 2 comps " copied from model_I_long_range_better_offset.ode " Na params close enough to accept this as wildtype cocktail model. " Can change only 2 out of 3 passive parameters. The last one is dependent to preserve total input resistance. # # conductances in nS, resistances in GOhm # currents in pA # Voltages in mV # time in ms # capacitances in pF
# Larger soma capacitance, but still low leak # 3-steps: 16, 36, 56 # Params: gaxon=1.8, NaP=0.1, NaT=350, gKs=1, gaKs=550, Cm=15, Ca=10, gL=0.1, gaL=3, eleak=-55, ealeak=-59
# principles: # - good for spike height => gaxon, Cm = (3, 20); (1.6, 15) # - gaKs > gNaT makes longer delay # - lowering gaL increases first spike voltage offset # - high gaKs makes spike asymmetric with slow depolarization # - lowering Cm increases spike height # - decreasing gaxon makes spikes shorter and more asymmetric, but requires more current to fire # - increasing zi increases offset slightly
# firing rate rules: # - increasing gl decreases galeak and therefore increases f # - increasing gaxon increases f # - increasing zi increases f # - reducing Ca increases f!
# Params: gaxon=1, NaP=0.14, NaT=350, gKs=1, gaKs=550, Cm=15, Ca=10, gL=0.1, gaL=dep(zi), zi=1.6, eleak=-60, ealeak=-60 # pros: nice spike height, goes up to >-10mV # cons: threshold @ -50mV, spikes a bit too short
# Params: gaxon=1.6, NaP=0.05, NaT=450, gKs=1, gaKs=500, Cm=15, Ca=10, gL=0.1, gaL=dep(zi), zi=1.6, eleak=-60, ealeak=-60 # pros: nice spike height, goes up to >-10mV, threshold @ -40mV # cons: initial rate too high, spike shape not nice, too small
# Params: gaxon=1.6, NaP=0.08, NaT=260, gKs=1, gaKs=1000, Cm=15, Ca=10, gL=0.1, gaL=dep(zi), zi=1.6, eleak=-60, ealeak=-60 # pros: nice spike height, asymmetric spike shape, initial rate low # cons: threshold @ -45mV, offset a bit too small
# Params: NaP=0.08, NaT=300, gKs=1, gaKs=1000, Cm=15, Ca=10, gaxon=1.6, gL=0.1, gaL=dep(zi), zi=1.1, eleak=-60, ealeak=-60 # pros: nice spike height, asymmetric spike shape, initial rate low, threshold @ -40mV # cons: starts firing at 14 pA, must compare f-I curve to recordings
# TODO: make mlab figure and attach to bif.lyx
#dV/dt=-1/c*(gKs*mKs^4*(V-EK) + gKf*mKf^4*(fh*hKf+(1-fh)*hKf2)*(V-EK) + gNa*mNa^3*hNa*(V-ENa) + gleak*(V-Eleak)-I)
# soma voltage dVm/dt=-1/Cm*(IksVm+IkfVm+gleak*(Vm-Eleak)-I+gaxon*(Vm-Va))
# axon compartment voltage dVa/dt=-1/Ca*(IksVa+IkfVa+Ina+Inap+galeak*(Va-Ealeak)+gaxon*(Va-Vm))
#slow K # orig = 5.1 par gKs=1 gaKs=700 minfKs(V) = 1/(1+exp((V+12.85)/(-19.91))) mtauKs(V) = 2.03 + 1.96 /(1+exp((V-29.83)/3.32)) dmKsVm/dt=(minfKs(Vm)-mKsVm)/mtauKs(Vm) dmKsVa/dt=(minfKs(Va)-mKsVa)/mtauKs(Va) IksVm=gKs*mKsVm^4*(Vm-EK) IksVa=gaKs*mKsVa^4*(Va-EK) aux IksVm=IksVm aux IksVa=IksVa
#fast K with 2 inactivation time constants dmKfVm/dt=(minfKf(Vm)-mKfVm)/mtauKf(Vm) dhKfVm/dt=(hinfK(Vm)-hKfVm)/htauK(Vm) dhKf2Vm/dt=(hinfK2(Vm)-hKf2Vm)/116 IkfVm=gKf*mKfVm^4*(fh*hKfVm + (1-fh)*hKf2Vm)*(Vm-EK) dmKfVa/dt=(minfKf(Va)-mKfVa)/mtauKf(Va) dhKfVa/dt=(hinfK(Va)-hKfVa)/htauK(Va) dhKf2Va/dt=(hinfK2(Va)-hKf2Va)/116 IkfVa=gaKf*mKfVa^4*(fh*hKfVa + (1-fh)*hKf2Va)*(Va-EK) minfKf(V) = 1/(1+exp((V+17.55)/(-7.27))) mtauKf(V) = 1.94+2.66/(1+exp((V-8.12)/7.96)) hinfK(V) = 1/(1+exp((V+45)/6)) htauK(V) = 1.79+515.8/(1+exp((V+147.4)/(28.66))) # mistake; should be hinfK == hinfK2 hinfK2(V) = 1/(1+exp((V+44.2)/1.5)) aux IkfVm=IkfVm aux IkfVa=IkfVa
#na # from O'Dowd and Aldrich (1988) dmNa/dt=(minfNa(Va)-mNa)/mtauNa(Va) dhNa/dt=(hinfNa(Va)-hNa)/htauNa(Va) Ina=gNa*mNa^3*hNa*(Va-ENa) # gNa reported as 500 pS/pF, multiply with C=20 pF par gNa=180 minfNa(V) = 1/(1+exp((V+29.13)/(-8.922))) mtauNa(V) = 0.1270 + 3.434/(1+exp((V+45.35)/(5.98))) hinfNa(V) = 1/(1+exp((V+47)/5)) htauNa(V) = 0.36 + exp(-(V+20.65)/(10.47)) aux Ina=Ina
# NaP from DmNav10 of WHL oocyte #1 dmNaP/dt=(minfNaP(Va)-mNaP)/mtauNaP(Va) Inap=(gNaP+modgNaP)*mNaP*(Va-ENa) par gNaP=.01 minfNap(V) = 1/(1+exp((V+48.77)/(-3.68))) mtauNap(V) = 1 aux Inap=Inap
global 1 t {I=Ihold} global 1 t-10 {I=Ipulse} global 1 t-510 {I=Ihold}
# initial conditions for settled at I=-6.5 # easiest way is to get this is to save "info" from File menu # after running for a long while and then doing a "run last" init VM=-68.81670299025546 VA=-64.34801596094069 MKSVM=0.05673345401938218 MKSVA=0.07000969210752514 MKFVM=0.0008650853390965969 HKFVM=0.9814660312384692 HKF2VM=0.9839995279862832 MKFVA=0.001598416867905559 HKFVA=0.961752460873017 HKF2VA=0.9900602079074428 MNA=0.01894063272630685 HNA=0.9695223296922046 MNAP=0.01429909346846636
@ total=600,bounds=10000000000,meth=euler,dt=.001, nout=100, maxstor=10000000
# window ranges @ xlo=0, xhi=600, ylo=-65, yhi=0
# do a I range from -9 to +51 with 7 steps
# do a I range from 5 to +45 with 2 steps
par Cm=10 Ca=1.8 Ipulse=-6.5
# conserve total input resistance par zi=2.1
# connection strength par gaxon=1.3 gleak=0.05
# make some parameters dependent to preserve zi gad=1/zi-gleak galeak=1/(1/gad-1/gaxon)
par eleak=-55 ealeak=-55 Ihold=-6.5
# unneeded pars at the end par gKf=1 gaKf=200 par ENa=45 EK=-80 I=0 fh=.95 modNaAct=0 modNaInact=0 modgNaP=0
done
This file has been produced by sbmlutils.
Copyright © 2017 Matthias Koenig
Redistribution and use of any part of this model, with or without modification, are permitted provided that the following conditions are met:
Redistributions of this SBML file must retain the above copyright notice, this list of conditions and the following disclaimer.
Redistributions in a different form must reproduce the above copyright notice, this list of conditions and the following disclaimer in the documentation and/or other materials provided with the distribution.


Rules and equations
- d(Vm)/dt = (-1) / Cm * (IksVm + IkfVm + gleak * (Vm - Eleak) - I + gaxon * (Vm - Va))
- d(Va)/dt = (-1) / Ca * (IksVa + IkfVa + Ina + Inap + galeak * (Va - Ealeak) + gaxon * (Va - Vm))
- d(mKsVm)/dt = (minfKs(Vm) - mKsVm) / mtauKs(Vm)
- d(mKsVa)/dt = (minfKs(Va) - mKsVa) / mtauKs(Va)
- d(mKfVm)/dt = (minfKf(Vm) - mKfVm) / mtauKf(Vm)
- d(hKfVm)/dt = (hinfK(Vm) - hKfVm) / htauK(Vm)
- d(hKf2Vm)/dt = (hinfK2(Vm) - hKf2Vm) / 116
- d(mKfVa)/dt = (minfKf(Va) - mKfVa) / mtauKf(Va)
- d(hKfVa)/dt = (hinfK(Va) - hKfVa) / htauK(Va)
- d(hKf2Va)/dt = (hinfK2(Va) - hKf2Va) / 116
- d(mNa)/dt = (minfNa(Va) - mNa) / mtauNa(Va)
- d(hNa)/dt = (hinfNa(Va) - hNa) / htauNa(Va)
- d(mNaP)/dt = (minfNaP(Va) - mNaP) / mtauNaP(Va)
- IksVm = gKs * mKsVm^4 * (Vm - EK)
- IksVa = gaKs * mKsVa^4 * (Va - EK)
- IkfVm = gKf * mKfVm^4 * (fh * hKfVm + (1 - fh) * hKf2Vm) * (Vm - EK)
- IkfVa = gaKf * mKfVa^4 * (fh * hKfVa + (1 - fh) * hKf2Va) * (Va - EK)
- Ina = gNa * mNa^3 * hNa * (Va - ENa)
- Inap = (gNaP + modgNaP) * mNaP * (Va - ENa)
- gad = 1 / zi - gleak
- galeak = 1 / (1 / gad - 1 / gaxon)
- t = time

Functions
- max(x, y) = {x if x > y; otherwise y}
- min(x, y) = {x if x < y; otherwise y}
- heav(x) = {0 if x < 0; 0.5 if x = 0; 1 if x > 0}
- mod(x, y) = {x - y * ceiling(x / y) if x < 0 xor y < 0; otherwise x - y * floor(x / y)}
- minfKs(V) = 1 / (1 + exp((V + 12.85) / (-19.91)))
- mtauKs(V) = 2.03 + 1.96 / (1 + exp((V - 29.83) / 3.32))
- minfKf(V) = 1 / (1 + exp((V + 17.55) / (-7.27)))
- mtauKf(V) = 1.94 + 2.66 / (1 + exp((V - 8.12) / 7.96))
- hinfK(V) = 1 / (1 + exp((V + 45) / 6))
- htauK(V) = 1.79 + 515.8 / (1 + exp((V + 147.4) / 28.66))
- hinfK2(V) = 1 / (1 + exp((V + 44.2) / 1.5))
- minfNa(V) = 1 / (1 + exp((V + 29.13) / (-8.922)))
- mtauNa(V) = 0.127 + 3.434 / (1 + exp((V + 45.35) / 5.98))
- hinfNa(V) = 1 / (1 + exp((V + 47) / 5))
- htauNa(V) = 0.36 + exp((-(V + 20.65)) / 10.47)
- minfNap(V) = 1 / (1 + exp((V + 48.77) / (-3.68)))
- mtauNap(V) = 1

Parameters
gKs = 1; gaKs = 700; gNa = 180; gNaP = 0.01; VM = -68.8167; VA = -64.348; MKSVM = 0.0567335; MKSVA = 0.0700097; MKFVM = 0.000865085; HKFVM = 0.981466; HKF2VM = 0.984; MKFVA = 0.00159842
HKFVA = 0.961752; HKF2VA = 0.99006; MNA = 0.0189406; HNA = 0.969522; MNAP = 0.0142991; Cm = 10; Ca = 1.8; Ipulse = -6.5; zi = 2.1; gaxon = 1.3; gleak = 0.05; eleak = -55
ealeak = -55; Ihold = -6.5; gKf = 1; gaKf = 200; ENa = 45; EK = -80; I = 0; fh = 0.95; modNaAct = 0; modNaInact = 0; modgNaP = 0; Vm = 0
Va = 0; mKsVm = 0; mKsVa = 0; mKfVm = 0; hKfVm = 0; hKf2Vm = 0; mKfVa = 0; hKfVa = 0; hKf2Va = 0; mNa = 0; hNa = 0; mNaP = 0